Reaction: NADH (MNXM10) + 2-oxobutanoate (MNXM159) = 2 Hydroxybutyrate (MNXM1103786) + NAD(+) (MNXM8)
Not balanced or not checked.
Compounds:
- NADH (MNXM10; chebi:57945), C21H27N7O14P2, charge -2, SMILES NC(=O)C1=CN([C@@H]2O[C@H](COP(=O)([O-])OP(=O)([O-])OC[C@H]3O[C@@H](N4C=NC5=C4N=CN=C5N)[C@H](O)[C@@H]3O)[C@@H](O)[C@H]2O)C=CC1
- 2-oxobutanoate (MNXM159; chebi:16763), C4H5O3, charge -1, SMILES CCC(=O)C(=O)[O-]
- 2 Hydroxybutyrate (MNXM1103786; biggM:2hbut)
- NAD(+) (MNXM8; chebi:57540), C21H26N7O14P2, charge -1, SMILES NC(=O)C1=CC=C[N+]([C@@H]2O[C@H](COP(=O)([O-])OP(=O)([O-])OC[C@H]3O[C@@H](N4C=NC5=C4N=CN=C5N)[C@H](O)[C@@H]3O)[C@@H](O)[C@H]2O)=C1

The same reaction in each source database:
- BiGG: 2-Oxobutanoate + H+ + Nicotinamide adenine dinucleotide - reduced = Nicotinamide adenine dinucleotide + 2 Hydroxybutyrate C4H7O3

Names: L lactate dehydrogenase 2 Hydroxybutanoic acid; L-lactate dehydrogenase
EC numbers: 1.1.1.27 (L-lactate dehydrogenase)
Source identifiers: BiGG LDH2
MetaNetX MNXR189544
